# ALDH1A3
Type: protein
Organism: Homo sapiens
Identifier: P47895
Protein name: Retinaldehyde dehydrogenase 3

Targets:
ALDH1A3 up-regulates the quantity of all-trans-retinoic acid (small molecule) by chemical modification. PMID 21621639
ALDH1A3 down-regulates the quantity of retinal (small molecule) by chemical modification. PMID 21621639